An enzyme

The enzyme described above: Transferred to 1.14.19.8
EC 1.3.7.10
Class: Oxidoreductases > Acting on the CH-CH group of donors > With an iron-sulfur protein as acceptor

## Comment
Transferred entry: pentalenolactone synthase. Now EC 1.14.19.8, pentalenolactone synthase

## History
EC 1.3.7.10 created 2012, deleted 2013
